Regulon: CblR regulon
Species: Thermoproteus neutrophilus V24Sta
Database: RegPrecise 3
Biological process: Cobalamin biosynthesis
Regulog: CblR - Thermoproteales
Regulator type: Transcription factor
Size: 7 genes in 2 operons
Method: comparative genomics reconstruction; positions are relative to the first gene's start codon

Regulated operons:
Operon cbtA-cbiG-cobD-cobS
  Site: TTAGGGATTTTTCTCCATCA at -232 (score 5.1)
  cbtA (Tneu_0292): Predicted cobalt transporter CbtA
  cbiG (Tneu_0291): Cobalamin biosynthesis protein CbiG
  cobD (Tneu_0290): L-threonine 3-O-phosphate decarboxylase (EC 4.1.1.81)
  cobS (Tneu_0289): Cobalamin-5-phosphate synthase CobS
Operon nrdD-nrdG-Tneu_0380
  Site: TATGGGAAATTTGTCCCCTA at -23 (score 5.8)
  nrdD (Tneu_0378): Ribonucleotide reductase of class III (anaerobic), large subunit (EC 1.17.4.2)
  nrdG (Tneu_0379): Ribonucleotide reductase of class III (anaerobic), activating protein (EC 1.97.1.4)
  Tneu_0380: hypothetical protein
